Pathway: pectin degradation
Organism: Ralstonia nicotianae (strain ATCC BAA-1114 / GMI1000) (Ralstonia solanacearum)

Class: Glycan metabolism

Sub-pathway: 2-dehydro-3-deoxy-D-gluconate from pectin
Step 1 of 5: Pectinesterase, gene pme (RSp0138), UniProt P58601, EC 3.1.1.11
  [(1->4)-alpha-D-galacturonosyl methyl ester](n) + n H2O = [(1->4)-alpha-D-galacturonosyl](n) + n methanol + n H(+) [RHEA:22380]
  Location: Secreted
